A drug

Properties
- Formula: C21H28O
- Exact mass: 296.2140
- Mol weight: 296.45

Efficacy
- Antidepressant

Name of this drug: Itruvone (USAN/INN)
KEGG drug D12542

Comment
- Treatment of major depressive disorder

Cross-references
- CAS: 21321-89-1
- PubChem: 497620955
